MNXR164300: dopamine beta-monooxygenase

Reaction: 2 monodehydro-L-ascorbate radical (MNXM1106976) + (-)-norephedrine (MNXM738478) + H2O (WATER) = (S)-amphetamine (MNXM1370912) + 2 L-ascorbate (MNXM727871) + O2 (MNXM735438)
Mass and charge balanced.
Compounds:
- monodehydro-L-ascorbate radical (MNXM1106976; chebi:59513), C6H6O6, charge -1, SMILES [O]C1=C([O-])C(=O)O[C@@H]1[C@@H](O)CO
- (-)-norephedrine (MNXM738478; chebi:80680), C9H13NO, charge 0, SMILES C[C@H](N)[C@H](O)C1=CC=CC=C1
- H2O (WATER; mnx:WATER), H2O, charge 0, SMILES [H]O[H]
- (S)-amphetamine (MNXM1370912; chebi:4469), C9H13N, charge 0, SMILES C[C@H](N)CC1=CC=CC=C1
- L-ascorbate (MNXM727871; chebi:38290), C6H7O6, charge -1, SMILES O=C1O[C@H]([C@@H](O)CO)C([O-])=C1O
- O2 (MNXM735438; chebi:15379), O2, charge 0, SMILES O=O
EC numbers: 1.14.17.1 (dopamine beta-monooxygenase)

The same reaction in each source database:
- MetaCyc RXN-19390: (S)-amphetamine + dioxygen + 2 L-ascorbate + 2 H+ => (1R,2S)-norephedrine + 2 monodehydroascorbate radical + H2O
